Curated chemical-gene interactions, Comparative Toxicogenomics Database
Organism: Mus musculus

Effects on cell and tissue processes:
- Quercetin affects the reaction [[sodium arsenate affects metabolic process] which affects the abundance of the compound], in Intestines (PMID 37797956)
- [sodium arsenate affects metabolic process] which affects the abundance of the compound, in Intestines (PMID 37797956)

Compound: pteroic acid (MeSH C005584)
